A KEGG ortholog group

[Pathways]
  Cell cycle (map04110)
  Cell cycle - yeast (map04111)
  Meiosis - yeast (map04113)
  Oocyte meiosis (map04114)
  Ubiquitin mediated proteolysis (map04120)
  Progesterone-mediated oocyte maturation (map04914)
  Human T-cell leukemia virus 1 infection (map05166)

[Diseases]
  Rothmund-Thomson syndrome (H01734)

[Functional classification]
  KEGG Orthology (KO) > Brite Hierarchies > Protein families: genetic information processing > Ubiquitin system
  KEGG Orthology (KO) > Brite Hierarchies > Protein families: genetic information processing > Chromosome and associated proteins
  Ubiquitin system > Ubiquitin ligases (E3) > Multi subunit type E3 > APC/C > Other subunits
  Chromosome and associated proteins > Eukaryotic type > Sister chromatid separation proteins > APC/C complex

The ortholog described above: anaphase-promoting complex subunit 1
KEGG ortholog K03348
Symbol: APC1, ANAPC1

[Genes in model organisms]
  Homo sapiens (human): ANAPC1
  Mus musculus (house mouse): Anapc1
  Drosophila melanogaster (fruit fly): shtd
  Caenorhabditis elegans (nematode): apc-1
  Saccharomyces cerevisiae (budding yeast): APC1
  Arabidopsis thaliana (thale cress): EMB2771
  Rattus norvegicus (rat): Anapc1
  Danio rerio (zebrafish): anapc1
  Schizosaccharomyces pombe (fission yeast): cut4
  Oryza sativa japonica (Japanese rice): 4338511

[References]
  Jorgensen PM et al. Characterisation of the human APC1, the largest subunit of the anaphase-promoting complex. Gene 262:51-9 (2001) doi:10.1016/S0378-1119(00)00511-4
